Ortholog: proprotein convertase subtilisin/kexin type 7
KEGG ortholog K08673
Symbol: PCSK7
EC: 3.4.21.-

Functional classification:
KEGG Orthology (KO) > Brite Hierarchies > Protein families: metabolism > Peptidases and inhibitors
KEGG Orthology (KO) > Brite Hierarchies > Protein families: genetic information processing > Chaperones and folding catalysts
Peptidases and inhibitors > Serine peptidases > Family S8: subtilisin family
Chaperones and folding catalysts > Intramolecular chaperones > Subtilisin family

Genes in model organisms:
Homo sapiens (human): PCSK7
Mus musculus (house mouse): Pcsk7
Rattus norvegicus (rat): Pcsk7
Danio rerio (zebrafish): pcsk7

References:
Rousselet E et al. Proprotein convertase PC7 enhances the activation of the EGF receptor pathway through processing of the EGF precursor. J Biol Chem 286:9185-95 (2011) PMID:21209099
